Pathway figure: Genetic circuits involved in the regulation of heparosan production
Paper: Synthetic biology design principles enable efficient bioproduction of Heparosan with low molecular weight and low polydispersion index for the biomedical industry. Yadira Boada, et al. Synth Biol (Oxf). 2025;10(1). PMC12091141, F3

Caption: Schematic representation of the genetic circuits involved in the regulation of heparosan production. a. The QS circuit is responsible for initiating the production process. b. depicts the overexpression circuit, which produces the necessary enzymes for heparosan biosynthesis upon activation. c. illustrates the biosensors that measure the levels of precursors in the heparosan pathway. These signals are used by the biocontroller d, which generates siRNA to silence the MurA enzyme, reducing utilization of UDP-GlcNAc heparosan precursor to restore the balance between the UDP-sugars. e. shows the heparosan biosynthesis pathway, demonstrating how siRNA-mediated regulation affects precursor utilization. Together, these circuits enable precise control over heparosan production in response to cellular signals
